Heme A biosynthesis in Listeria welshimeri serovar 6b (strain ATCC 35897 / DSM 20650 / CCUG 15529 / CIP 8149 / NCTC 11857 / SLCC 5334 / V8)

Class: Porphyrin-containing compound metabolism

Sub-pathway: heme A from heme O
Step 1 of 1: Heme A synthase, gene ctaA (lwe2078), UniProt A0AKG4, EC 1.17.99.9
  Fe(II)-heme o + 2 A + H2O => Fe(II)-heme a + 2 AH2 [RHEA:63388]
  Cofactors: heme b
  Location: Cell membrane; Multi-pass membrane protein
  Evidence for the pathway: by sequence model
